EC 3.1.7.11: geranyl diphosphate diphosphatase (BRENDA)
Reaction: geranyl diphosphate + H2O = geraniol + diphosphate
Class: Hydrolases > Acting on ester bonds > Diphosphoric-monoester hydrolases
Synonyms: CtGES, geraniol synthase, geraniol-synthase, geranyl pyrophosphate pyrophosphatase, GES, GES1, monoterpene synthase, TPS3
BRENDA pathways: isoprenoid biosynthesis
KEGG pathways: Biosynthesis of secondary metabolites; Monoterpenoid biosynthesis
MetaCyc pathways: geraniol and geranial biosynthesis; nepetalactone biosynthesis; secologanin and strictosidine biosynthesis

Masumoto, N.; Korin, M.; Ito, M. Geraniol and linalool synthases from wild species of perilla (2010), Phytochemistry, 71, 1068-1075.
Organisms: Perilla frutescens, Perilla frutescens 79, Perilla frutescens var. hirtella, Perilla frutescens var. hirtella 5031, Perilla frutescens var. hirtella 5073, Perilla frutescens var. hirtella 87
Protein: Q308N0 [Perilla frutescens, Perilla frutescens 79]; Tps-5031G8 (C0KWV4), Tps-5073G30 (C0KWV6), Tps-C (Q4JHG3) [Perilla frutescens var. hirtella]; Tps-5031G8 (C0KWV4) [Perilla frutescens var. hirtella 5031]; Tps-5073G30 (C0KWV6) [Perilla frutescens var. hirtella 5073]; Tps-C (Q4JHG3) [Perilla frutescens var. hirtella 87]
Natural substrates and products: geranyl diphosphate + H2O -> geraniol + diphosphate [Perilla frutescens var. hirtella, Perilla frutescens, Perilla frutescens 79, Perilla frutescens var. hirtella 5031, Perilla frutescens var. hirtella 5073, Perilla frutescens var. hirtella 87]
Source tissue: leaf (young) [Perilla frutescens var. hirtella, Perilla frutescens]
Cloning: DNA and amino acid sequence determination and analysis, sequence comparison, phylogenetic tree [Perilla frutescens, Perilla frutescens var. hirtella]; DNA and amino acid sequence determination and analysis, sequence comparisons, phylogenetic tree [Perilla frutescens var. hirtella]
Names used: geraniol synthase [Perilla frutescens var. hirtella, Perilla frutescens]

Yang, T.; Li, J.; Wang, H.X.; Zeng, Y. A geraniol-synthase gene from Cinnamomum tenuipilum (2005), Phytochemistry, 66, 285-293.
Organisms: Cinnamomum tenuipile
Protein: GerS (Q8GUE4) (gene CtGES)
Natural substrates and products: geranyl diphosphate + H2O -> geraniol + diphosphate
Substrates and products: geranyl diphosphate + H2O -> geraniol + diphosphate (the monoterpene synthase specifically converts geranyl diphosphate to geraniol, GC-MS analysis)
Metals and ions: Mg2+ (dependent on, optimal at 10 mM); Mn2+ (dependent on, optimal at 0.5 mM); no effect on enzyme activity by K+
KM: 0.0558 mM for geranyl diphosphate (pH 7.0, 30°C)
Source tissue: leaf (CtGES mRNA is localized in the oil cells of the leaves); plant oil gland (CtGES mRNA is localized in the oil cells of the leaves)
Subunits: x * 69000, sequence calculation
Molecular weight: 69000 Da (x * 69000, sequence calculation)
pH optimum: 7
pH range: 6.2-8.2 (20% of maximal activity at pH 6.2 and pH 8.2)
Temperature optimum: 30 °C (assay at)
pI: 5.67 (sequence calculation)
Cloning: DNA and amino acid sequence determination and analysis, phylogenetic tree, expression of His-tagged enzyme in Escherichia coli strain BL21 (DE3)
Purification: recombinant His-tagged enzyme from Escherichia coli strain BL21(DE3) by nickel affinity chromatography
Names used: geraniol-synthase; monoterpene synthase

Ito, M.; Honda, G. Geraniol synthases from perilla and their taxonomical significance (2007), Phytochemistry, 68, 446-453.
Organisms: Perilla frutescens, Perilla frutescens var. hirtella
Protein: Q308N0 (strains with MT type oils) [Perilla frutescens]; Tps-C (Q4JHG3) (strains with MT type oils) [Perilla frutescens var. hirtella]
Natural substrates and products: geranyl diphosphate + H2O -> geraniol + diphosphate [Perilla frutescens var. hirtella, Perilla frutescens]
Localisation: extracellular [Perilla frutescens var. hirtella, Perilla frutescens]
Source tissue: leaf (in essential oil within oil cells, the strains vary in the oil composition) [Perilla frutescens var. hirtella, Perilla frutescens]
Cloning: DNA and amino acid sequence determination and analysis, sequence comparisons [Perilla frutescens var. hirtella, Perilla frutescens]
Names used: geraniol synthase [Perilla frutescens var. hirtella, Perilla frutescens]

Iijima, Y.; Gang, D.R.; Fridman, E.; Lewinsohn, E.; Pichersky, E. Characterization of geraniol synthase from the peltate glands of sweet basil (2004), Plant Physiol., 134, 370-379.
Organisms: Ocimum basilicum
Protein: cv. Sweet Dani
Reaction and mechanism: geranyl diphosphate + H2O = geraniol + diphosphate (the reaction mechanism of GES is similar to that of other monoterpene synthases and is different from the action of phosphatases)
Natural substrates and products: geranyl diphosphate + H2O -> geraniol + diphosphate
Substrates and products: geranyl diphosphate + H2O -> geraniol + diphosphate (specific reaction)
Metals and ions: Mn2+ (required as a divalent metal cofactor for activity, activating at 0.1-1.0 mM, inhihitory above. Km value of the wild-type enzyme is 0.051 mM at pH 8.5 and 37°C); Mg2+ has no effect on the enzyme activity an cannot substitute for Mn2+
KM: 0.021 mM for geranyl diphosphate (pH 8.5, 37°C, wild-type enzyme); 0.029 mM for geranyl diphosphate (pH 8.5, 37°C, Ser35 truncated mutant); 0.03 mM for geranyl diphosphate (pH 8.5, 37°C, Met44-truncated mutant)
kcat: 0.6 s-1 for geranyl diphosphate (pH 8.5, 37°C, Ser35 truncated mutant); 0.8 s-1 for geranyl diphosphate (pH 8.5, 37°C, wild-type enzyme); 1 s-1 for geranyl diphosphate (pH 8.5, 37°C, Met44-truncated mutant)
Specific activity: 104.1 µmol/min/mg (purified native enzyme, pH 8.5, 37°C, wild-type enzyme)
Source tissue: epidermis; leaf (younger leaves, which have a higher density of epidermis, also have a higher content of monoterpenes than older leaves)
Variants: construction of Ser35 and Met44 truncated GES proteins showing reduced activity compared to the wild-type enzyme
Subunits: homodimer (2 * 57700, native enzyme, SDS-PAGE, 2 * 58600, recombinant enzyme, SDS-PAGE)
Molecular weight: 57700 Da (2 * 57700, native enzyme, SDS-PAGE, 2 * 58600, recombinant enzyme, SDS-PAGE); 58600 Da (2 * 57700, native enzyme, SDS-PAGE, 2 * 58600, recombinant enzyme, SDS-PAGE); 140000 Da (native enzyme, gel filtration)
pH optimum: 8.5
pH range: 6-7.5 (below 10% of maximal activity); 8-9.5 (70% of maximal activity at pH 8.0 and pH 9.5)
Temperature optimum: 37 °C (assay at)
Thermal stability: 4-20 °C (purified enzyme, 30 min, full activity remaining); 37 °C (purified enzyme, 30 min, 80% activity remaining); 45 °C (purified enzyme, 30 min, no activity remaining)
Cloning: DNA and amino acid sequence determination and analysis using a GES cDNA, isolated based on analysis of a glandular trichome expressed sequence tag database, sequence comparison, phylogenetic tree, functional expression in Escherichia coli
Purification: native enzyme 38.3fold from leaves by two differewnt steps of anion exchange chromatography, and by gel filtration
Names used: geraniol synthase; GES

Fischer, M.J.; Meyer, S.; Claudel, P.; Perrin, M.; Ginglinger, J.F.; Gertz, C.; Masson, J.E.; Werck-Reinhardt, D.; Hugueney, P.; Karst, F. Specificity of Ocimum basilicum geraniol synthase modified by its expression in different heterologous systems (2013), J. Biotechnol., 163, 24-29.
Organisms: Ocimum basilicum
Protein: GES (Q6USK1)
Function: physiological function (expression of Ocimum basilicum geranyl diposphate synthase in Vitis vinifera, Arabidopsis thaliana, and Nicotiana benthamiana leads to synthesis of geraniol as the main product detected in the leaves, with different minor products citronellol and nerol in Vitis vinifera, linalool and nerol in Nicotiana benthamiana. Engineered Saccharomyces cerevisiae strain A9D expressing Ocimum basilicum geranyl diposphate produces significant quantities of monoterpenes, including 90% geraniol, 5% linalool, 5% citronellol and traces of nerol)
Names used: GES

Shishido, H.; Miyamoto, Y.; Ozawa, R.; Taniguchi, S.; Takabayashi, J.; Akimitsu, K.; Gomi, K. Geraniol synthase whose mRNA is induced by host-selective ACT-toxin in the ACT-toxin-insensitive rough lemon (Citrus jambhiri) (2012), J. Plant Physiol., 169, 1401-1407.
Organisms: Citrus jambhiri
Protein: RlemTPS3 (I7GSK7)
Substrates and products: geranyl diphosphate + H2O -> geraniol + diphosphate
Expression: up-regulated (mRNA expression is induced by host-selective ACT-toxin)
Localisation: chloroplast
Cloning: expression in Escherichia coli
Names used: TPS3

Vezzaro, A.; Krause, S.T.; Nonis, A.; Ramina, A.; Degenhardt, J.; Ruperti, B. Isolation and characterization of terpene synthases potentially involved in flavor development of ripening olive (Olea europaea) fruits (2012), J. Plant Physiol., 169, 908-914.
Organisms: Olea europaea
Protein: GES1 (I1VSB0)
Substrates and products: geranyl diphosphate + H2O -> geraniol + diphosphate; no substrate: farnesyl diphosphate. Enzyme does no display phosphatase activity
Inhibitors (-): EDTA (10 mM, no residual activity); not inhibitory: sodium tungstate at 2 mM and sodium fluoride at 1 mM
Expression: expression consistently increases throughout fruit ripening
Source tissue: fruit (expression consistently increases throughout fruit ripening)
Subunits: x 67000, calculated and SDS-PAGE
pI: 4.9 (calculated)
Cloning: expression in Escherichia coli
Names used: GES1

Sato-Masumoto, N.; Ito, M. A domain swapping approach to elucidate differential regiospecific hydroxylation by geraniol and linalool synthases from perilla (2014), Phytochemistry, 102, 46-54.
Organisms: Perilla frutescens var. hirtella
Protein: Tps-C (Q4JHG3)
Variants: construction of domain swapping mutants between geraniol synthase from Perilla citriodora and linalool synthase from Perilla hirtella. Domains IV-1 and -4 are important for geraniol synthesis, and domains III-b, III-d, and IV-4 for linalool synthesis. The conformation of carbocation intermediates and their electron localization seem different between geraniol and linalool synthases. Five amino acids in domain IV-4 are indispensable for the formation of geraniol and linalool. These residues seem to be responsible for the different spatial arrangement of the amino acid at H524 in the case of geraniol synthase, while N526 is the corresponding residue in linalool synthase

Simkin, A.J.; Miettinen, K.; Claudel, P.; Burlat, V.; Guirimand, G.; Courdavault, V.; Papon, N.; Meyer, S.; Godet, S.; St-Pierre, B.; Giglioli-Guivarch, N.; Fischer, M.J.; Memelink, J.; Clastre, M. Characterization of the plastidial geraniol synthase from Madagascar periwinkle which initiates the monoterpenoid branch of the alkaloid pathway in internal phloem associated parenchyma (2013), Phytochemistry, 85, 36-43.
Organisms: Catharanthus roseus
Protein: GS (J9PZR5)
Substrates and products: geranyl diphosphate + H2O -> geraniol + diphosphate
KM: 0.0585 mM for geranyl diphosphate (pH 7.0, 32°C)
Function: physiological function (transgenic expression in Saccharomyces cerevisiae mutated in the farnesyl diphosphate synthase gene leads to secretion of geraniol into the growth medium)
Expression: up-regulated (expression is induced by methyl jasmonate)
Localisation: plastid (stroma and stromules of plastid)
Source tissue: phloem (localization of transcripts in the internal phloem associated parenchyma)
Subunits: x * 67700, calculated
Molecular weight: 67700 Da (x * 67700, calculated)
Cloning: expression in Escherichia coli, Saccharomyces cerevisiae
Names used: GES

Kumar, S.; Shilpashree, H.; Nagegowda, D. Terpene moiety enhancement by overexpression of geranyl(geranyl) diphosphate synthase and geraniol synthase elevates monomeric and dimeric monoterpene indole alkaloids in transgenic Catharanthus roseus (2018), Front. Plant Sci., 9, 942 .
Organisms: Catharanthus roseus
Protein: GS (J9PZR5)
Function: physiological function (both transient and stable overexpression of geranyl(geranyl) diphosphate synthase G(G)PPS and coexpression of G(G)PPS plus geraniol synthase GES significantly enhances the accumulation of secologanin, which in turn elevates the levels of monomeric monoterpene indole alkaloids. Transgenic plants exhibit increased levels of root alkaloid ajmalicine. The dimeric alkaloid vinblastine is enhanced only in G(G)PPS but not in G(G)PPS plus GES transgenic lines)

Ye, P.; Liang, S.; Wang, X.; Duan, L.; Jiang-Yan, F.; Yang, J.; Zhan, R.; Ma, D. Transcriptome analysis and targeted metabolic profiling for pathway elucidation and identification of a geraniol synthase involved in iridoid biosynthesis from Gardenia jasminoides (2019), Ind. Crops Prod., 132, 48-58 .
Organisms: Gardenia jasminoides
Substrates and products: geranyl diphosphate + H2O -> geraniol + diphosphate
Subunits: x * 67300, calculated from sequence and SDS-PAGE
pI: 5.8 (calculated from sequence)

Yahyaa, M.; Ibdah, M.; Marzouk, S.; Ibdah, M. Profiling of the terpene metabolome in carrot fruits of wild (Daucus carota L. ssp. carota) accessions and characterization of a geraniol synthase (2018), J. Agric. Food Chem., 66, 2378-2386 .
Organisms: Daucus carota subsp. carota
Substrates and products: geranyl diphosphate + H2O -> geraniol + diphosphate
Source tissue: flower (low expression level); fruit (highest expression level, about 40fold higher than that found in the roots, leaves, flowers, and fruit pericarp); pericarp (fruit pericarp, low expression level); root (low expression level)
Cloning: expression in Escherichia coli

Tashiro, M.; Fujii, A.; Kawai-Noma, S.; Saito, K.; Umeno, D. Directed evolution and expression tuning of geraniol synthase for efficient geraniol production in Escherichia coli (2017), J. Gen. Appl. Microbiol., 63, 287-295 .
Organisms: Escherichia coli
Variants: a truncated mutant which lacks the first 53 amino acids, shows improved production of geraniol
Application: synthesis (overexpression of a mutant GES with a 5'-untranslated sequence designed for high translational efficiency, along with the additional expression of isopentenyl diphosphate isomerase, and geranyl diphosphate synthase, yields 300 mg/l/12 h geraniol and its derivatives in a shaking flask)

Chen, F.; Li, W.; Jiang, L.; Pu, X.; Yang, Y.; Zhang, G.; Luo, Y. Functional characterization of a geraniol synthase-encoding gene from Camptotheca acuminata and its application in production of geraniol in Escherichia coli (2016), J. Ind. Microbiol. Biotechnol., 43, 1281-1292 .
Organisms: Camptotheca acuminata
Protein: A0A109P1X1
Substrates and products: geranyl diphosphate + H2O -> geraniol + diphosphate
Metals and ions: Mg2+ (both Mn2+ and Mg2+ are required, optimum concentrations are 1 mM Mg2+ and 0.1 mM Mn2+); Mn2+ (both Mn2+ and Mg2+ are required, optimum concentrations are 1 mM Mg2+ and 0.1 mM Mn2+)
KM: 0.0895 mM for geranyl diphosphate (pH 7.5, 32°C)
pH optimum: 7.5
Thermal stability: 5-25 °C (stable for 30 min); 45 °C (30 min, 50% loss of activity)
Cloning: expression in Escherichia coli
Application: synthesis (significant increase in geraniol synthesis is achieved by coexpression of geraniol synthase, mutant S80F of farnesyl diphosphate synthase, and the encoding genes involved in the whole mevalonic acid biosynthetic pathway in Escherichia coli. The additional optimization of medium composition, fermentation time, and addition of metal ions leads to the geraniol production of 48.5 mg/l)

Yang, L.; Jiang, L.; Li, W.; Yang, Y.; Zhang, G.; Luo, Y. A homomeric geranyl diphosphate synthase-encoding gene from Camptotheca acuminata and its combinatorial optimization for production of geraniol in Escherichia coli (2017), J. Ind. Microbiol. Biotechnol., 44, 1431-1441 .
Organisms: Camptotheca acuminata
Protein: A0A109P1X1
Cloning: expression in Escherichia coli
Application: synthesis (coexpression of geranyl diphosphate synthase and geraniol synthase in Escherichia coli. Gene copy number optimization leads to a 1.6fold increase of geraniol production when four copies of geranyl diphosphate synthase and one copy of geraniol synthase are used. The additional fermentation conditions optimization, including removal of organic layers and addition of n-decane, leads to a geraniol production of 74.6 mg/l)

Jiang, G.Z.; Yao, M.D.; Wang, Y.; Zhou, L.; Song, T.Q.; Liu, H.; Xiao, W.H.; Yuan, Y.J. Manipulation of GES and ERG20 for geraniol overproduction in Saccharomyces cerevisiae (2017), Metab. Eng., 41, 57-66 .
Organisms: Catharanthus roseus
Protein: GS (J9PZR5)
Localisation: plastid
Variants: D501A (30% of wild-type activity); N-terminal truncation at residues S14, L28, S43and S52 all lead to an increase on geraniol production; Y436A (12% of wild-type activity); Y436A/D501A (10% of wild-type activity)
Cloning: expression in Saccharomyces cerevisiae
Application: synthesis (synthesis of geraniol by expression of GES truncated at residue S43 in Saccharomyces cerevisiae. Coexpression of the reverse fusion of farnesyl diphosphate synthase Erg20 mutant F96W-N127W and truncated GES and another copy of farnesyl diphosphate synthase Erg20 mutant F96W-N127W promotes the geraniol titer to 523.96 mg/l at shakes flask level. A highest reported titer of 1.68 g/l geraniol in eukaryote cells is achieved in 2.0 l fed-batch fermentation under carbon restriction strategy)

Kumar, K.; Kumar, S.R.; Dwivedi, V.; Rai, A.; Shukla, A.K.; Shanker, K.; Nagegowda, D.A. Precursor feeding studies and molecular characterization of geraniol synthase establish the limiting role of geraniol in monoterpene indole alkaloid biosynthesis in Catharanthus roseus leaves (2015), Plant Sci., 239, 56-66 .
Organisms: Catharanthus roseus
Protein: GS (J9PZR5)
Function: physiological function (feeding of leaves with geraniol, but not tryptophan (precursor fortryptamine), increases the accumulation of the monoterpene indole alkaloids catharanthine and vindoline. Gene silencing significantly reduces the monoterpene indole alkaloid content. Overexpression of GES in leaves increased monoterpene indole alkaloids content. GES exhibits correlation with monoterpene indole alkaloids levels in leaves of different Cataranthus roseus cultivars and has significantly lower expression relative to other pathway genes)
Expression: up-regulated (expression is induced by methyl jasmonate)
Localisation: plastid
Source tissue: leaf (expression is leaf- and shoot-specific); shoot (expression is leaf- and shoot-specific)

Hamachi, A.; Nisihara, M.; Saito, S.; Rim, H.; Takahashi, H.; Islam, M.; Uemura, T.; Ohnishi, T.; Ozawa, R.; Maffei, M.E.; Arimura, G.I. Overexpression of geraniol synthase induces heat stress susceptibility in Nicotiana tabacum (2019), Planta, 249, 235-249 .
Organisms: Ocimum basilicum
Protein: GES (Q6USK1)
Function: physiological function (overexpression of GES in Nicotiana tabacum. Growth, morphology and photosynthetic efficiency of GES plants are not significantly different from those of control plants. GES plants' direct defenses against herbivores or pathogens are similar to those of control plants, their indirect defense (i.e. attracting herbivore enemy Nesidiocoris tenuis) is stronger compared to that of control plants. GES transgenic plants are susceptible to cold stress and even more susceptible to extreme heat stress (50°C). GES plants show decreased transcription levels of the WRKY33 transcription factor gene and aquaporin gene PIP2)
Localisation: chloroplast